MSTN signalling
Organism: Mus musculus
Source: CellChatDB v2

Ligand -> receptor pairs (+ joins subunits):
Mstn -> Tgfbr1+Acvr2b (secreted signaling; KEGG: mmu04060)
Mstn -> Acvr1b+Acvr2b (secreted signaling; KEGG: mmu04060)
Mstn -> Acvr1b+Acvr2a (secreted signaling; KEGG: mmu04060)
Mstn -> Tgfbr1+Acvr2a (secreted signaling; KEGG: mmu04060)

Ligand-side genes: Mstn (Growth/differentiation factor 8)
Receptor genes: Acvr1b (Activin receptor type-1B); Acvr2a (Activin receptor type-2A); Acvr2b (Activin receptor type-2B); Tgfbr1 (TGF-beta receptor type-1)